Organism: Ralstonia
Source: RegPrecise 3
Regulator type: Transcription factor
Genomes: Cupriavidus taiwanensis (2 genes); Ralstonia eutropha H16 (2 genes)
Most common sites: AACTGGCCCAT-(13)-AACTGGACCTT-(4)-TTGTGCCAGTT, GACTGGCCCAT-(13)-AACCGGACCTT-(4)-TTGTGCCAGTT

Regulated gene orthologs, most conserved first:
- pdxO2 (Pyridoxamine 5'-phosphate oxidase-related, FMN-binding): 2 of 2 genomes (RALTA_B0827, H16_B1978)
- PF01810 (Lysine-type exporter protein (LYSE/YGGA)): 2 of 2 genomes (RALTA_B0826, H16_B1979)

Regulog: PdxQ - Ralstonia
Biological process: Pyridoxine/pyridoxal homeostasis
Effector: Pyridoxal-5-phosphate
Regulator family: GntR/MocR
